RYR2, PTDSS1 and AREG genes are implicated in a Lebanese population-based study of copy number variation in autism
RYR2, PTDSS1 and AREG genes are implicated in a Lebanese population-based study of copy number variation in autism. Jihane Soueid, et al. Sci Rep. 2016;6:19088. PMC4705475, F6

A biological network was created using the Pathway Studio 9.0 program to identify biological functions and disorders associated with potential candidate genes selected from pathogenic and likely pathogenic CNVs, and from CNVs of unknown significance. Out of 88 genes, 16 genes were found to be involved in direct interactions. 3 different functional sub-networks were detected in this pathway analysis: components of the first sub-network related to nervous system functions are highlighted with a blue halo; Components of the second sub-network related to immune response are highlighted with a red halo; Components of the third sub-network related to mitochondrial dysfunction and DNA repair are highlighted with a green halo. Green arrows show possible direct interactions between genes.

Possible Homo sapiens genes, matched automatically to the figure's text: PPP4C, AREG, SPN, ZP4, KCTD13, MVP, NRXN1, NAMPT, TAOK2, RYR2, MARK3, ZIC1, TBX6, PTDSS1
